A biochemical reaction

[Equation]
Copalyl diphosphate <=> Palustradiene + Diphosphate

[Compounds]
* Diphosphate (C00013, H4P2O7)
* Palustradiene (C11881, C20H32)
* Copalyl diphosphate (C11901, C20H36O7P2)

[Substrate-product pairs]
* Palustradiene / Copalyl diphosphate (RC01498)

[Pathways]
* Diterpenoid biosynthesis (map00904)
* Biosynthesis of secondary metabolites (map01110)

The reaction described above: (+)-copalyl-diphosphate diphosphate-lyase (palustradiene-forming)
KEGG reaction R06304

[Enzymes]
* levopimaradiene synthase (EC 4.2.3.32)

[Orthologs]
* levopimaradiene/copalyl diphosphate synthase (TPS-LAS, LPS, K14041)
* levopimaradiene/neoabietadiene/copalyl diphosphate synthase (LPS, K19571)
